6-Phosphosucrose (cpd01693) in ModelSEED biochemistry

formula C12H21O14P, charge -2, mass 421.0; SMILES O=P([O-])([O-])OC[C@H]1O[C@@](CO)(O[C@H]2O[C@H](CO)[C@@H](O)[C@H](O)[C@H]2O)[C@@H](O)[C@@H]1O; InChIKey PJTTXANTBQDXME-UGDNZRGBSA-L

Synonyms: 6-O-phosphonato-beta-D-fructofuranosyl alpha-D-glucopyranoside; Sucrose 6'-phosphate; Sucrose 6-phosphate; Sucrose 6F-phosphate; sucrose 6(F)-phosphate; sucrose 6(F)-phosphate dianion; sucrose 6F-phosphate; sucrose-6-P

KEGG C02591, G10508; MetaCyc SUCROSE-6P; ChEBI 57723; BiGG suc6p

Formed in:
- UDP-glucose + D-fructose-6-phosphate <=> UDP + H+ + 6-Phosphosucrose (rxn00553, EC 2.4.1.14)
- Phosphoenolpyruvate [inside] + Sucrose [outside] <=> Pyruvate [inside] + 6-Phosphosucrose [inside] (rxn05655)
- Sucrose + Protein N-pros-phosphohistidine <=> 6-Phosphosucrose + Protein histidine (rxn05899, EC 2.7.1.69)
- Sucrose [inside] + SacP-EIIBC-phosphate [outside] <=> 6-Phosphosucrose [outside] + SacP-EIIBC [outside] (rxn11181)
- UDP-glucose + beta-D-Fructose 6-phosphate <=> UDP + H+ + 6-Phosphosucrose (rxn15062, EC 2.4.1.14)
- beta-D-Fructose 6-phosphate + UDP-GLUCOSE <=> UDP + H+ + 6-Phosphosucrose (rxn27254, EC 2.4.1.14)
- H+ [inside] + Sucrose [inside] + Protein-3-phospho-L-histidines [outside] <=> 6-Phosphosucrose [outside] + Protein-Histidines [outside] (rxn27257, EC 2.7.1.69)
- 6-Phosphosucrose [inside] <=> 6-Phosphosucrose [outside] (rxn32764)
Consumed in:
- H2O + 6-Phosphosucrose => Phosphate + Sucrose (rxn00578, EC 3.1.3.24)
- H2O + 6-Phosphosucrose => D-glucose-6-phosphate + D-Fructose (rxn02760, EC 3.2.1.26)
- H2O + 6-Phosphosucrose => alpha-D-Glucose 6-phosphate + beta-D-Fructose (rxn15584, EC 3.2.1.26)
- H2O + 6-Phosphosucrose => beta-D-Glucose 6-phosphate + beta-D-Fructose (rxn17953, EC 3.2.1.26)
- H2O + 6-Phosphosucrose => D-Fructose + beta-D-Glucose 6-phosphate (rxn30584, EC 3.2.1.26, 3.2.1.26-)
- Phosphate + 6-Phosphosucrose <=> Glucose-1-phosphate + beta-D-Fructose 6-phosphate (rxn47869, EC 2.4.1.329)